Relations of Homo sapiens FGF21 in Comparative Toxicogenomics Database, through Pathway Commons
Pathway Commons computed the links between genes from records about chemicals. Many just mean that two genes share a chemical or a treatment in the cited papers.

FGF21 catalyses a step that precedes the step catalysed by GSR [PMID 1901343, 15902306]; LDHB [PMID 15902306, 23437403]; NNT [PMID 15902306, 23504317]; NR1I3 [PMID 15902306, 32428594]; PC [PMID 15902306, 23504317]; SOD1 [PMID 15902306, 29419416].
FGF21 changes the state of ADIPOQ [PMID 15902306, 24802182]; AGER [PMID 15902306, 19833897]; ALB [PMID 15902306, 16313995]; APOB [PMID 15902306, 19489629]; APOE [PMID 15902306, 24802182]; AZGP1 [PMID 15902306, 24802182]; BID [PMID 12388107, 15902306, 19587355]; C1R [PMID 15902306, 24802182]; C1S [PMID 15902306, 24802182]; CALU [PMID 15902306, 24802182]; CASP1 [PMID 15902306, 27783111, 35607288, 35961541]; CASP3 [PMID 15902306, 17309078, 18004065, 22524206, 23453443, 24349266 and 8 more]; CASP9 [PMID 15902306, 30431688]; CCL2 [PMID 15902306, 16600694, 17665966, 19158351, 22036992, 23329836 and 1 more]; CEACAM1 [PMID 15902306, 19924377]; CEBPA [PMID 15902306, 24376792]; CEBPB [PMID 15902306, 24376792]; CEBPD [PMID 15902306, 24376792]; CFL1 [PMID 15902306, 24802182]; CHD2 [PMID 15902306, 29042441]; COL1A1 [PMID 15902306, 24802182]; COL1A2 [PMID 15902306, 24802182]; COL3A1 [PMID 15902306, 24802182]; COL4A2 [PMID 15902306, 24802182]; COL5A1 [PMID 15902306, 24802182].
FGF21 changes the state of COL6A1 [PMID 15902306, 24802182]; COL6A2 [PMID 15902306, 24802182]; CTSL [PMID 15902306, 24802182]; CXCL5 [PMID 15902306, 32613381]; CXCL8 [PMID 15902306, 17665966, 21682256, 35264022]; DAXX [PMID 14505347, 15902306]; EDN1 [PMID 15902306, 24376792]; EIF2S1 [PMID 29289645]; ENO1 [PMID 15902306, 24802182]; ENO2 [PMID 15902306, 24802182]; EP300 [PMID 15902306, 25192544]; ERBB2 [PMID 15902306, 18655187]; FN1 [PMID 15902306, 16320596, 21829520, 24802182]; GCG [PMID 838844, 15902306]; GH1 [PMID 838844, 15902306]; GHRL [PMID 15902306, 28834253]; GPT [PMID 15902306, 37586544]; GSDMD [PMID 15902306, 35607288]; GSN [PMID 15902306, 24802182]; HBB [PMID 15902306, 25679220, 28911973]; HIBCH [PMID 15902306, 24802182]; HIF1A [PMID 15902306, 25192544]; HMGB1 [PMID 15902306, 19833897]; HNF4A [PMID 15902306, 17992261]; HP [PMID 15902306, 24802182].
FGF21 changes the state of HSP90AA1 [PMID 15902306, 18655187]; HSP90B1 [PMID 15902306, 24802182]; HSPB1 [PMID 15902306, 24802182]; ICAM1 [PMID 15304054, 15902306]; IL18 [PMID 15902306, 34212273, 35607288]; IL1B [PMID 15902306, 19861503, 26341651, 30031708, 30802477, 31838053 and 4 more]; IL6 [PMID 14766238, 15304054, 15528032, 15902306, 17665966, 21682256 and 9 more]; INS [PMID 838844, 9032110, 10430617, 10967106, 15153144, 15531508 and 23 more]; IRS1 [PMID 10430617, 15902306]; JUN [PMID 15902306, 19833897, 28478229]; KCNMA1 [PMID 15902306, 21413024]; KCNMB1 [PMID 15902306, 21413024]; MAFA [PMID 15902306]; MAP3K5 [PMID 14505347, 15902306]; MMP1 [PMID 15902306]; MMP2 [PMID 15902306, 26179980]; MMP9 [PMID 15902306, 28478229]; MTOR [PMID 15902306]; NAMPT [PMID 15902306, 23536823]; NCOR1 [PMID 15902306, 33930463]; NR2F1 [PMID 15902306, 17992261]; PAIP2 [PMID 12820898, 15902306]; PARP1 [PMID 15902306, 17309078, 28478229]; PEBP1 [PMID 15902306, 24802182]; PIK3R1 [PMID 10430617, 15902306].
FGF21 changes the state of PKM [PMID 15902306, 23086999]; PPARGC1A [PMID 15902306, 35445903]; PSMB5 [PMID 15902306, 24802182]; PTGDS [PMID 15902306, 24802182]; PTK2 [PMID 15902306, 17065336, 17309078, 18973755, 19767878, 19892008 and 9 more]; RELA [PMID 15902306, 19833897, 28478229, 33930463]; S100A12 [PMID 15902306, 19833897]; S100A8 [PMID 15902306, 19833897]; S100A9 [PMID 15902306, 24802182]; SELE [PMID 15304054, 15902306]; SERPINE1 [PMID 15902306, 16320596]; SERPINF1 [PMID 15902306, 24802182]; SHBG [PMID 15902306, 17992261]; SIRT1 [PMID 15902306, 24451382]; SLC2A5 [PMID 12820898, 15902306]; SOD1 [PMID 12626432, 15902306]; SOD2 [PMID 15902306, 17309078, 24802182]; SRI [PMID 15902306, 33930463]; TAGLN [PMID 15902306, 24802182]; TAS1R1 [PMID 15902306, 33992720]; TAS1R2 [PMID 15902306, 33992720]; TAS1R3 [PMID 15902306, 33992720]; TCF19 [PMID 15902306, 29042441]; TGFB1 [PMID 15902306, 17199790]; TIMP1 [PMID 15902306, 24802182].
FGF21 changes the state of TNF [PMID 11726202, 15902306, 26341651, 30031708, 30802477, 31838053 and 4 more]; TNFRSF11B [PMID 15902306, 19924377]; TXN [PMID 15902306, 24802182]; UCHL3 [PMID 15902306, 24802182]; VCAM1 [PMID 15304054, 15902306]; VEGFA [PMID 12147617, 15902306]; VIM [PMID 15902306, 24802182]; XBP1 [PMID 15902306, 31022492]; XRCC5 [PMID 15902306, 22926048]; XRCC6 [PMID 15902306, 22926048]; YY1 [PMID 15902306, 35445903].
FGF21 controls expression of DDIT3 [PMID 29289645]; VLDLR [PMID 29289645].
FGF21 has its expression controlled by BRCA1 [PMID 25522274]; CEBPB [PMID 34973135]; ESRRG [PMID 27455076]; HDAC3; INS; NR1I2 [PMID 28088388]; RELA [PMID 34973135]; TNF [PMID 30547786].
FGF21 has its state changed by FAP.
FGF21 is affected by 2,3,7,8-tetrachlorodibenzodioxine [PMID 21846477, 24769090, 26290441, 27226639, 27562557]; 3,3',5,5'-tetrabromobisphenol A [PMID 25172293, 33476716]; Citreoviridin [PMID 28645467]; Dithiothreitol [PMID 23123503, 27226639]; GW 7647 [PMID 27226639]; Glucose [PMID 27226639]; N-acetyl-L-cysteine [PMID 22917661]; Nor-9-carboxy-delta9-THC [PMID 30521419]; Resveratrol [PMID 24184811]; Rosiglitazone [PMID 19452630, 21515302, 21720023, 23166672, 30382123]; Serine Proteinase Inhibitors [PMID 26797127]; Trapoxin B [PMID 15930892]; aflatoxin B1 [PMID 19770486, 27153756, 28458013]; arachidonyl-2'-chloroethylamide [PMID 27455076]; benzamide [PMID 19362838]; bezafibrate [PMID 18787029, 20854792, 21720023, 22338096]; bisphenol A [PMID 20170705, 21786754]; carbamazepine [PMID 15850602]; cobalt dichloride [PMID 22917661]; cyclosporin A [PMID 20106945, 27989131]; dexamethasone [PMID 28088388]; dioxygen [PMID 22917661]; famotidine [PMID 8774986]; fenofibrate [PMID 22338096]; hexadecanoic acid [PMID 30547786].
FGF21 is affected by imidazopyrazole [PMID 30388846]; lansoprazole [PMID 8774986]; mancozeb [PMID 21251949]; maneb [PMID 21251949]; melatonin [PMID 34973135]; metformin [PMID 36764371]; methoxyacetic acid [PMID 15103026]; metiram [PMID 21251949]; mifepristone [PMID 28088388]; oleic acid [PMID 30547786]; paracetamol [PMID 21420995, 22230336, 28088388, 32479839]; perfluorononanoic acid [PMID 32588087]; perfluorooctanoic acid [PMID 32588087]; pioglitazone [PMID 21720023]; thapsigargin [PMID 23123503, 27226639]; theophylline [PMID 12070353]; trichostatin A [PMID 15103026, 15930892, 22338096, 25699604, 34973135]; valproic acid [PMID 15103026, 24489787, 29154799]; vanillic acid [PMID 36764371]; vorinostat [PMID 15930892, 17988634, 24859201, 25699604].
FGF21 is in a complex with NR1I2.